Pathway figure: Sam68 contributes to intestinal inflammation in experimental and human colitis
Paper: Sam68 contributes to intestinal inflammation in experimental and human colitis. Wendy A. Goodman, et al. Cell Mol Life Sci. ;78(23):7635-7648. PMC8817240, F7
Candidate Homo sapiens genes, from OCR of the figure and alias matching: RELA, CXCL10, CCR2, CSF2, TNF

Caption: A schematic model showing the role of Sam68 in intestinal inflammation. One possible mechanism involving Sam68 in intestinal inflammation is the activation of the canonical NF-кB pathway through the induction of RelA/p50 and c-Rel/p50 dimers. These canonical NF-кB dimers control the expression of several proinflammatory genes, including Tnf, Ccr2, Csf2, Il33, and Cxcl10. DSS treatment enhances the expression of these proinflammatory genes and the TNF produced further activates the inflammation in the presence of Sam68 (left). In the absence of Sam68, DSS-induced inflammation is greatly diminished, and TNF-induced NF-кB RelA/p50 and c-Rel/ p50 activation is compromised in colon cells. This decreased inflammatory signaling might play a role in protecting the Sam68 KO mice from experimental colitis (right), which may be translatable as an approach to treat the human disease through targeting Sam68
